Organism: Homo sapiens

Regulation collected from pathway and interaction resources:
- FOXP3 (Forkhead box protein P3) regulates transcription of [this gene product] [HTRIdb; PMID 20554955]
- Binding partners, no direction known: NOL12 [HPRD, SPIKE; PMID 16169070, 17145710]

Intercellular roles and location: intracellular

Target: KIAA1191
Identifier: Q96A73
Protein name: Putative monooxygenase p33MONOX